astragaloside VI
Rattus norvegicus, Comparative Toxicogenomics Database, MeSH C000632696

Astragaloside VI results in increased expression of protein:
- Nes (PMID 30088176)

Interactions in context:
- 2-(2-amino-3-methoxyphenyl)-4H-1-benzopyran-4-one inhibits the reaction [astragaloside VI results in increased expression of and results in increased phosphorylation of EGFR protein] (PMID 30088176)
- astragaloside VI results in increased expression of and results in increased phosphorylation of EGFR protein (PMID 30088176)
- Gefitinib inhibits the reaction [astragaloside VI results in increased expression of and results in increased phosphorylation of EGFR protein] (PMID 30088176)
- astragaloside VI inhibits the reaction [Corticosterone results in decreased expression of and results in decreased phosphorylation of MAP2K1 protein] (PMID 36559001)
- astragaloside VI inhibits the reaction [Corticosterone results in decreased expression of and results in decreased phosphorylation of MAPK1 protein] (PMID 36559001)
- astragaloside VI inhibits the reaction [Corticosterone results in decreased expression of and results in decreased phosphorylation of MAPK3 protein] (PMID 36559001)
- 2-(2-amino-3-methoxyphenyl)-4H-1-benzopyran-4-one inhibits the reaction [astragaloside VI results in increased expression of NES protein] (PMID 30088176)
- Gefitinib inhibits the reaction [astragaloside VI results in increased expression of NES protein] (PMID 30088176)
- astragaloside VI inhibits the reaction [Corticosterone results in decreased expression of NRG1 protein] (PMID 36559001)

Effects on cell and tissue processes:
- astragaloside VI affects the reaction [[Corticosterone affects dopamine secretion, neurotransmission] which affects the secretion of Dopamine], in Brain (PMID 36559001)
- astragaloside VI inhibits the reaction [[Corticosterone results in decreased dopamine secretion, neurotransmission] which results in decreased secretion of Dopamine], in PC12 Cells (PMID 36559001)
- astragaloside VI results in increased learning or memory, in Brain (PMID 30088176)
- astragaloside VI results in increased neurogenesis, in Dentate Gyrus, Lateral Ventricles, Cerebral Cortex (PMID 30088176)
- astragaloside VI results in increased neuronal stem cell division, in Neural Stem Cells, Cells, Cultured (PMID 30088176)
- astragaloside VI inhibits the reaction [Corticosterone results in increased neuron apoptotic process], in PC12 Cells (PMID 36559001)
- astragaloside VI affects the reaction [[Corticosterone affects serotonin secretion, neurotransmission] which affects the secretion of Serotonin], in Brain (PMID 36559001)
- astragaloside VI inhibits the reaction [[Corticosterone results in decreased serotonin secretion, neurotransmission] which results in decreased secretion of Serotonin], in PC12 Cells (PMID 36559001)
- astragaloside VI results in increased visual learning, in Brain (PMID 30088176)
